A lipid-related gene of Danio rerio (LIPID MAPS Proteome Database).

Function: Growth factor active in angiogenesis, vasculogenesis and endothelial cell growth. Induces endothelial cell proliferation, promotes cell migration, inhibits apoptosis, and induces permeabilization of blood vessels. Acts both upstream of kdr and tie1 to stimulate endothelial cell differentiation, and upstream of gata1 to stimulate hematopoietic cell differentiation. {ECO:0000250 UniProtKB:P15692, ECO:0000269 PubMed:11578859, ECO:0000269 PubMed:17698971}.
Similarity: Belongs to the PDGF/VEGF growth factor family.
Subcellular Location: Secreted .
Subunit: Homodimer; disulfide-linked (By similarity). Isoform VEGF165 binds kdr and kdrl.
Tissue Specificity: Predominantly expressed in regions associated with active vascularization. From 15-16 hours post-fertilization (hpf), expressed in the anterior forebrain, the mesoderm underlying and lateral to the anterior hindbrain, the mesoderm underlying and lateral to the posterior hindbrain, and in the ventral medial portions of the somites. By 30-36 hpf, expression in the somites is decreased, while strong expression is observed in the region of the developing glomeruli and in the anterior portion of the pronephric ducts, the pharyngeal arches, and the brain. By 72 hpf, expression remains only in the pronephros region.
GO function: growth factor activity (IMP); heparin binding (IEA); vascular endothelial growth factor receptor binding (NAS)
GO process: activation of phospholipase C activity (IDA); angioblast cell migration from lateral mesoderm to midline (IMP); angiogenesis (IMP); artery morphogenesis (IMP); blood vessel development (IMP); blood vessel endothelial cell proliferation involved in sprouting angiogenesis (IDA); endocardial progenitor cell migration to the midline involved in heart field formation (IGI); hemopoiesis (IMP); motor neuron axon guidance (IGI); patterning of blood vessels (IMP); phosphorylation (IDA); positive regulation of angiogenesis (IMP); positive regulation of cell division (IEA); positive regulation of endothelial cell proliferation (ISS); positive regulation of focal adhesion assembly (ISS); positive regulation of peptidyl-tyrosine phosphorylation (ISS); positive regulation of protein complex assembly (ISS); pronephros development (IMP); protein kinase B signaling (IDA); regulation of angioblast cell migration involved in selective angioblast sprouting (IMP); regulation of heart contraction (IMP); regulation of vasculature development (IGI); sprouting angiogenesis (IMP); thyroid gland development (IMP); vascular endothelial growth factor receptor signaling pathway (IGI); vasculature development (IMP); vasculogenesis (IMP)
GO component: extracellular region (IDA); membrane (IEA)
Domains: Cystine-knot_cytokine; PDGF/VEGF_dom; PD_growth_factor_CS; VEGF_C

The entry described above is vegfaa, vascular endothelial growth factor Aa (Danio rerio).